D-ribulose-1-P (cpd26827) in ModelSEED biochemistry

formula C5H9O8P, charge -2, mass 230.0; SMILES O=C(COP(=O)([O-])[O-])[C@H](O)[C@H](O)CO; InChIKey NBOCCPQHBPGYCX-NQXXGFSBSA-L

Synonyms: D-ribulose 1-phosphate; D-ribulose-1-phosphate

MetaCyc D-RIBULOSE-1-P

Formed in:
- ATP + D-Ribulose <=> ADP + H+ + D-ribulose-1-P (rxn19445)
Consumed in:
- D-ribulose-1-P <=> Glycerone-phosphate + Glycolaldehyde (rxn19443)
- H+ + Niacin + D-ribulose-1-P <=> Phosphate + Nicotinate D-ribonucleoside (rxn24928, EC 2.4.2.-)